Possible Homo sapiens genes, matched automatically to the figure's text: BMPR2, SMAD5, SMAD1
Possible Mus musculus genes, matched automatically to the figure's text: Tag, Bmpr2, Scd1, Smad5, Smad1

Caption: BMPs through BMPR2 signaling stimulate catabolic metabolism of lipid. BMPR2 activates phosphorylation of perilipin through p38/MAPK pathway to promote lipolysis. The resulting free fatty acids are transported into mitochondria and generate H+via fatty acid oxidation (FAO). H+ is transported by electron transport chain (ETC) and creates ATP or heat. A part of fatty acids is integrated into triacylglycerol (TAG) by reesterification and therefore form a futile cycle. The smad1/5/8 pathway transactivates SCD1 (stearoyl-CoA desaturase), which increased fatty acid desaturation. The resulting unsaturated fatty acids by SCD1 enzymatic activity are incorporated into the triacylglycerol, which is the necessary process of synthesis of triacylglycerol. Moreover, TAG with higher percentage of unsaturated fatty acid are more readily to mobilize. Thus, SCD1 accelerates both the synthesis and lysis of triglycerides. BMP, bone morphogenetic protein.
Paper: Adipose tissue plasticity and the pleiotropic roles of BMP signaling. Shuwen Qian, et al. J Biol Chem. 2021 Jan-Jun;296:100678. PMC8131923, F4
Pathway figure: Adipose tissue plasticity and the pleiotropic roles of BMP signaling
